two-component alkanesulfonate monooxygenase

Source: MetaCyc pathway diagram

Processes:
1. an alkylsulfonate + O2 + FMNH2 => sulfite + an aldehyde + H2O + 2 H+ + FMN
   catalysed by: SsuD
2. FMN + 2 H+ + NADPH => FMNH2 + NADP+
   catalysed by: Frp; SsuE

Identifier: ALKANEMONOX-PWY
